RPS6KA5 (ribosomal protein S6 kinase, 90kDa, polypeptide 5)
Signalling relations curated in SPIKE. Organism: Homo sapiens.

Upstream: MYC inhibits (-) RPS6KA5 by transcription regulation. MYC putative target genes [Zeller 2006, PMID 17093053]
Upstream: MIR148A inhibits (-) RPS6KA5. Luciferase activity assay [Fujita 2010, PMID 20406806]
Upstream: MAPK3 activates (+) RPS6KA5 by phosphorylation [Kawaguchi 2009, PMID 19251839] [Kawaguchi 2002, PMID 11891214]
Downstream: RPS6KA5 inhibits (-) H2A by phosphorylation, acting on H2AZ1 [Zhang 2004, PMID 15010469]
Downstream: RPS6KA5 activates (+) RELA by phosphorylation [Vermeulen 2003, PMID 12628924]
Downstream: RPS6KA5 activates (+) HMGN1 by phosphorylation [Soloaga 2003, PMID 12773393]
Downstream: RPS6KA5 activates (+) H3 by dephosphorylation, acting on H3C7 [Thomson 1999, PMID 10469656]
Downstream: RPS6KA5 activates (+) CREB1 by phosphorylation [Deak 1998, PMID 9687510]
Downstream: RPS6KA5 activates (+) ATF1 by phosphorylation [Gupta 2002, PMID 12414794]
Interacts with: RELA (Y2H) [PMID 12628924, 17145710]; MAPK14 (Y2H) [PMID 20936779]; NR3C1 (IP) [PMID 18511904]